Kinetic measurements of one enzymatic reaction
Phanerochaete chrysosporium: lignin peroxidase (EC 1.11.1.14). Source: Mechanistic features of lignin peroxidase-catalyzed oxidation of substituted phenols and 1,2-dimethoxyarenes (PMID 12857756).
  - forward direction; rate law Michaelis-Menten; pH 3.5; Km(Syringaldehyde) 0.00017 ± 3e-05 M, concentration(unknown compound) 2e-07 M, kcat 13 ± 1 s^-1, concentration(Syringaldehyde) 0 to 0.002 M, concentration(H2O2) 0.0003 M

Reaction: H2O2 + Syringaldehyde <-> 2 H2O + Oxidized donor (SABIO-RK)